# Natamycin Action Pathway (PW127396)

Organism: Homo sapiens
Category: Drug Action

## Compounds and other labels in the diagram
Ergosterol; Natamycin

## Summary
Natamycin is a macrolide antifungal used to treat fungal infections of the eye. Natamycin is an antifungal drug for topical ophthalmic administration. It possesses in vitro activity against a variety of yeast and filamentous fungi, including Candida, Aspergillus, Cephalosporium, Fusarium and Penicillium. Natamycin inhibits fungal growth by binding to ergosterol in the plasma membrane, preventing ergosterol-dependent fusion of vacuoles and membrane fusion and fission. This differs from the mechanism of most other polyene antibiotics, which tend to work by altering fungal membrane permeability instead.

## References
PMID 20385867, PMID 18165687, PMID 29126136